# Mutation-caused aberrant PSEN1 to mGluR5-Ca2+ -apoptotic pathway
KEGG network element N01008, Homo sapiens
Type: Variant

[Definition]
PSEN1* -> ITPR -> Ca2+ -- MCU -> Ca2+(mito) -- MPTP -> CYCS

[Steps]
(1) PSEN1* activates ITPR (ITPR1, ITPR2, ITPR3).
(2) ITPR leads to Ca2+ (Calcium cation).
(3) Ca2+ is converted or moved to Ca2+(mito) (Calcium cation) by MCU.
(4) Ca2+(mito) binds MPTP (VDAC1, VDAC2, VDAC3, SLC25A4, SLC25A5, SLC25A6, SLC25A31).
(5) MPTP leads to CYCS.

[Variants]
  5663v1 (PSEN1*)  PSEN1 mutation

[Metabolites]
  Calcium cation (C00076)
  Calcium cation (C00076)

[Genes]
  PSEN1; presenilin 1 (GeneID 5663)
  ITPR1; inositol 1,4,5-trisphosphate receptor type 1 (GeneID 3708)
  ITPR2; inositol 1,4,5-trisphosphate receptor type 2 (GeneID 3709)
  ITPR3; inositol 1,4,5-trisphosphate receptor type 3 (GeneID 3710)
  MCU; mitochondrial calcium uniporter (GeneID 90550)
  VDAC1; voltage dependent anion channel 1 (GeneID 7416)
  VDAC2; voltage dependent anion channel 2 (GeneID 7417)
  VDAC3; voltage dependent anion channel 3 (GeneID 7419)
  SLC25A4; solute carrier family 25 member 4 (GeneID 291)
  SLC25A5; solute carrier family 25 member 5 (GeneID 292)
  SLC25A6; solute carrier family 25 member 6 (GeneID 293)
  SLC25A31; solute carrier family 25 member 31 (GeneID 83447)
  CYCS; cytochrome c, somatic (GeneID 54205)

[Network maps]
  Alzheimer disease (nt06460)
  Pathways of neurodegeneration (nt06466)

[Pathways]
  Alzheimer disease (hsa05010)

[Diseases]
  Alzheimer disease (H00056)

[References]
  Toglia P and Ullah G. The gain-of-function enhancement of IP3-receptor channel gating by familial Alzheimer's disease-linked presenilin mutants increases the open probability of mitochondrial permeability transition pore. Cell Calcium 60:13-24 (2016) doi:10.1016/j.ceca.2016.05.002
  Honarnejad K and Herms J. Presenilins: role in calcium homeostasis. Int J Biochem Cell Biol 44:1983-6 (2012) doi:10.1016/j.biocel.2012.07.019
  Mattson MP. ER calcium and Alzheimer's disease: in a state of flux. Sci Signal 3:pe10 (2010) doi:10.1126/scisignal.3114pe10
  Cowburn RF et al. Presenilin-mediated signal transduction. Physiol Behav 92:93-7 (2007) doi:10.1016/j.physbeh.2007.05.053
